Sulfapyridine
Homo, Comparative Toxicogenomics Database, MeSH D013427

Sulfapyridine results in decreased expression of mRNA:
- TNF (PMID 10743803)
